Relations of Homo sapiens L-alanine zwitterion in HumanCyc, through Pathway Commons
The pairs below are inferred automatically from reactions and complexes. Any citations are for those, not for the pair itself.

L-alanine zwitterion is produced from (R)-3-aminoisobutyric acid zwitterion [PMID 20018850]; L-selenocysteine zwitterion; L-serine zwitterion.
L-alanine zwitterion reacts with aldehydo-D-glucose.